A KEGG ortholog group

Reactions catalysed
- Cycloastragenol + UDP-glucose <=> Brachyoside B + UDP (R13804)

Pathways
- Biosynthesis of various plant secondary metabolites (map00999)

The ortholog described above: cycloastragenol 6-O-glucosyltransferase
KEGG ortholog K29321
Symbol: GT36
EC: 2.4.1.-

References
- Xu B et al. Total biosynthesis of the medicinal triterpenoid saponin astragalosides. Nat Plants 10:1826-1837 (2024) PMID:39433972
